Organism: Mus musculus

Receptors in cell-cell communication lists:
[this ligand]: listed by CellChatDB v2; PCDH signalling; cell-cell contact; PMID 35253643, 32694982

Ligand: Pcdha2